dihydroceramide
Homo sapiens, Comparative Toxicogenomics Database, MeSH C109343

Dihydroceramide metabolite results in increased cleavage of protein:
- CASP3, CASP6, CASP9 (PMID 17586710)

Dihydroceramide analog results in increased expression of protein:
- ATF4, TRIB3 (PMID 32397857)

Interactions in context:
- CLN9 gene mutant form results in decreased abundance of dihydroceramide (PMID 16303764)
- Fenretinide inhibits the reaction [CLN9 gene mutant form results in decreased abundance of dihydroceramide] (PMID 16303764)
- [N-((1R,2S)-2-hydroxy-1-hydroxymethyl-2-(2-tridecyl-1-cyclopropenyl)ethyl)octanamide results in decreased activity of DEGS1 protein] which results in decreased reduction of dihydroceramide (PMID 27635674)
- dihydroceramide analog results in increased expression of and results in increased lipidation of MAP1LC3B protein (PMID 32397857)

Effects on cell and tissue processes:
- Acetylcysteine inhibits the reaction [dihydroceramide metabolite results in increased apoptotic process], in Endothelial Cells (PMID 17586710)
- dihydroceramide metabolite results in increased apoptotic process, in Endothelial Cells (PMID 17586710)
- dihydroceramide analog results in decreased cellular metabolic process, in Pancreas, Cell Line, Tumor (PMID 32397857)
- dihydroceramide analog results in decreased cellular metabolic process, in A549 Cells (PMID 32397857)
- [ABTL0812 affects ceramide metabolic process] which results in increased abundance of dihydroceramide, in Endometrium, Cell Line, Tumor (PMID 32397857)
- [ABTL0812 affects ceramide metabolic process] which results in increased abundance of dihydroceramide, in Pancreas, Cell Line, Tumor (PMID 32397857)
- [N-((1R,2S)-2-hydroxy-1-hydroxymethyl-2-(2-tridecyl-1-cyclopropenyl)ethyl)octanamide affects ceramide metabolic process] which results in increased abundance of dihydroceramide analog, in Pancreas, Cell Line, Tumor (PMID 32397857)
- dihydroceramide results in increased positive regulation of lysosomal membrane permeability, in Astrocytes, Cell Line, Tumor (PMID 27635674)
- dihydroceramide results in increased positive regulation of lysosomal membrane permeability, in Melanocytes, Cell Line, Tumor (PMID 27635674)
- [Biological Factors deficiency affects sphingolipid metabolic process] which results in decreased abundance of dihydroceramide, in Astrocytes, Cell Line, Tumor, Microsomes (PMID 27635674)
- [Dronabinol affects sphingolipid metabolic process] which results in increased abundance of dihydroceramide, in Astrocytes, Cell Line, Tumor, Microsomes (PMID 27635674)
